Reaction: CTP + MocA-M2 = Enzyme-ligand complex
Not balanced or not checked.

The same reaction in each source database:
- SABIO-RK: CTP + MocA-M2 = Enzyme-ligand complex

Names: molybdenum cofactor cytidylyltransferase
EC numbers: 2.7.7.76 (molybdenum cofactor cytidylyltransferase)
Source identifiers: SABIO-RK 15318
MetaNetX MNXR194778
